Possible mechanisms involved in the association between blood KP metabolites and AB in high NAL participants
Plasma neurofilament light chain and amyloid-β are associated with the kynurenine pathway metabolites in preclinical Alzheimer’s disease. Pratishtha Chatterjee, et al. J Neuroinflammation. 2019;16:186. PMC6788092, F7

Possible mechanisms involved in the association between blood KP metabolites and Aβ in high NAL participants. Elevated blood kynurenine (KYN), anthranilic (AA), and 3-hydroxykynurenine (3-HK) concentrations in individuals with high neocortical amyloid-β load (NAL) [] potentially have increased KYN, AA, and 3-HK concentrations in the brain, given that blood KYN, AA, and 3-HK concentrations account for ~ 60% of the brain pools of these metabolites, given their permeability to the blood-brain barrier []. This increase in the kynurenine pathway (KP) intermediate substrates could result in increased microglial activation which in turn can result in the secretion of inflammatory signalling molecules, which further trigger amyloid-β generation and immune responses, resulting in a vicious cycle. Further, immune responses such as interferon-γ activate indoleamine 2,3-dioxygenase result in increased tryptophan degradation and increased KP metabolites
